# ITGA10-ITGB1 complex

Organism: Homo sapiens
Source: CORUM
Cell line: chondrocyte cells
Purification: affinity chromatography technology; coimmunoprecipitation
Reference: PMID 9685391

Subunits (2):
- ITGA10 (integrin subunit alpha 10): Integrin alpha-10
- ITGB1 (integrin subunit beta 1): Integrin beta-1

Synonyms: alpha10-beta1 integrin complex
Functions: cell adhesion; integrin complex; anisotropic cell growth
